Organisms with evidence: Papaver somniferum, Thalictrum flavum subsp. glaucum, Eschscholzia californica, Coptis japonica, Argemone mexicana, Corydalis saxicola
Source: MetaCyc

Reaction steps:
1. oxygen + (S)-reticuline => H+ + hydrogen peroxide + (S)-scoulerine (EC 1.21.3.3)
   enzyme: reticuline oxidase [Papaver somniferum], encoded by BBE1 (P93479); cofactors: FAD
   enzyme: (S)-reticuline oxidase [Thalictrum flavum], encoded by BBE (Q5C9L3); cofactors: FAD
   enzyme: (S)-reticuline oxidase, gene not recorded (protein berberine bridge enzyme); cofactors: FAD; inhibited by (S)-norreticuline, jatrorrhizine, (S)-scoulerine, diethyldithiocarbamate, o-phenanthroline, (S)-coreximine, EDTA, berberine
   enzyme: (S)-reticuline oxidase [Eschscholzia californica], encoded by BBE (P30986); cofactors: FAD
2. S-adenosyl-L-methionine + (S)-scoulerine => H+ + S-adenosyl-L-homocysteine + (S)-tetrahydrocolumbamine (EC 2.1.1.117)
   enzyme: (S)-scoulerine 9-O-methyltransferase, gene not recorded; inhibited by S-adenosyl-L-homocysteine, Cu2+
   enzyme: S-adenosyl-L-methionine: (S)-scoulerine-9-O-methyltransferase, gene not recorded (protein scoulerine 9-O-methyltransferase); inhibited by berberine (uncompetitive), palmatine, Ca2+, Mn2+, Cu2+, p-chloromercuribenzoate
   enzyme: (S)-scoulerine 9-O-methyltransferase [Papaver somniferum], encoded by SOMT1 (I3V6A7)
   enzyme: (S)-scoulerine 9-O-methyltransferase [Eschscholzia californica], encoded by G3OMT (C3SBS3)
   enzyme: S-adenosyl-L-methionine: (S)-scoulerine-9-O-methyltransferase [Coptis japonica], encoded by SMT
   enzyme: S-adenosyl-L-methionine: (S)-scoulerine-9-O-methyltransferase [Papaver somniferum], encoded by SOMT1 (I3V6A7)
3. (S)-tetrahydrocolumbamine + oxygen + a reduced [NADPH-hemoprotein reductase] => (S)-canadine + 2 H2O + an oxidized [NADPH-hemoprotein reductase] (EC 1.14.19.68)
   enzyme: (S)-canadine synthase [Argemone mexicana], encoded by CYP719A13 (B1NF19)
   enzyme: (S)-canadine synthase, gene not recorded; inhibited by (S)-scoulerine (competitive), columbamine
   enzyme: (S)-canadine synthase [Papaver somniferum], encoded by CYP719A21 (I3PLQ9)
   enzyme: (S)-canadine synthase [Coptis japonica], encoded by CYP719A1
4. (S)-canadine + 2 oxygen + H+ => berberine + 2 hydrogen peroxide (EC 1.3.3.8)
   enzyme: (S)-tetrahydroprotoberberine oxidase, gene not recorded (protein (S)-tetrahydroprotoberberine oxidase monomer); cofactors: a flavin; inhibited by berberine, (R)-norreticuline, Ag+, Cd2+, jatrorrhizine, morin, Hg2+, acetylacetone, dicoumarol, hydrogen peroxide
   enzyme: (S)-tetrahydroberberine oxidase [Corydalis saxicola], encoded by (S)-THBO (G0XRK4)
   enzyme: (S)-canadine oxidase, gene not recorded; cofactors: FAD; inhibited by o-phenanthroline
   enzyme: (S)-tetrahydroprotoberberine oxidase [Coptis japonica], encoded by THBO

Genes (10): BBE1, BBE, SOMT1, G3OMT, SMT, CYP719A13, CYP719A21, CYP719A1, (S)-THBO, THBO

This is the pathway berberine biosynthesis

Identifier: PWY-3901
Pathway class: Isoquinoline and Benzylisoquinoline Alkaloid Biosynthesis
Linked pathways: (S)-tetrahydrocolumbamine -> palmatine biosynthesis; (S)-reticuline -> (S)-reticuline biosynthesis I
Expected taxonomic range: Ranunculaceae; Papaveraceae; Menispermaceae; Magnoliaceae; Berberidaceae
Expected taxonomic range: Ranunculaceae; Papaveraceae; Menispermaceae; Magnoliaceae; Berberidaceae
